MNXR176511: RXN-12858.c

Reaction: 4-(L-Alanin-3-yl)-2-hydroxy-cis,cis-muconate 6-semialdehyde (MNXM1368751) = Stizolobic acid (MNXM739139)
Not balanced or not checked.

The same reaction in each source database:
- ModelSEED rxn23207 (RXN-12858.c): 4-(L-Alanin-3-yl)-2-hydroxy-cis,cis-muconate 6-semialdehyde = 2 H+ + Stizolobate
